Lipid Metabolism: Immune Regulation and Therapeutic Prospectives in Systemic Lupus Erythematosus
Lipid Metabolism: Immune Regulation and Therapeutic Prospectives in Systemic Lupus Erythematosus. Wei Sun, et al. Front Immunol. 2022;13:860586. PMC8971568, F1

A simplified schematic representation of lipid metabolism. Lipid metabolic networks mainly involve catabolism (fatty acid oxidation (FAO)), anabolism (de novo lipogenesis) and storage as lipid droplets (LDs). Lipid raft are microdomains of the plasma membrane enriched in sphingolipids and cholesterol. The uptake of various lipids undergoes a series of processes and oxidation in the mitochondrion, which leads to the production of energy (substantial ATP) and ROS. Acetyl CoA, the end product of FAO pathway, can then either enter TCA cycle or synthesize multiple lipids, such as cholesterol and fatty acids. Lipids or derivatives of the lipid metabolism can activate transcription factors, including PPAR, LXR, then regulate activities of transporters to modulate downstream signals. Dyslipidemia, the disruption of lipid metabolism, is mainly characterized by elevated plasma levels of LDL, TG), TC), and reduced HDL.

Possible Homo sapiens genes, matched automatically to the figure's text: TG, APOB, APOA1, HMGCR, FASN
